Caption: Bypass of LipB function by LplA-catalyzed attachment of exogenous octanoate to lipoyl domains (LDs) in E. coli.
Paper: Assembly of Lipoic Acid on Its Cognate Enzymes: an Extraordinary and Essential Biosynthetic Pathway. John E. Cronan. Microbiol Mol Biol Rev. 2016 Jun;80(2):429-450. PMC4867368, F8
Pathway figure: Bypass of LipB function by LplA-catalyzed attachment of exogenous octanoate to lipoyl domains (LDs) in E
